Reaction: 2-methyl-6-phytyl-1,4-benzene-1,4-diol (MNXM1369058) = delta-tocopherol (MNXM5121)
Mass and charge balanced.
Compounds:
- 2-methyl-6-phytyl-1,4-benzene-1,4-diol (MNXM1369058; chebi:75920), C27H46O2, charge 0, SMILES CC1=C(O)C(C/C=C(\C)CCC[C@H](C)CCC[C@H](C)CCCC(C)C)=CC(O)=C1
- delta-tocopherol (MNXM5121; chebi:47772), C27H46O2, charge 0, SMILES CC1=C2O[C@](C)(CCC[C@H](C)CCC[C@H](C)CCCC(C)C)CCC2=CC(O)=C1

The same reaction in each source database:
- KEGG: 2-Methyl-6-phytylquinol <=> delta-Tocopherol
- MetaCyc: delta-tocopherol <= 2-methyl-6-phytyl-1,4-benzoquinol
- Rhea: delta-tocopherol = 2-methyl-6-phytyl-1,4-benzene-1,4-diol
- ModelSEED: 2-Methyl-6-phytylquinol = delta-Tocopherol

Names: delta-tocopherol lyase (decyclizing); R07503; RXN-2561.d; tocopherol cyclase
EC numbers: 5.5.1.24 (tocopherol cyclase)
Source identifiers: KEGG R07503, MetaCyc RXN-2561, Rhea 37987, ModelSEED rxn07334, ModelSEED rxn23799
MetaNetX MNXR195590
